Enzyme: NEK2
Organism: Homo sapiens
Modification: phosphorylation
Protein name: Serine/threonine-protein kinase Nek2

Substrates and sites (the sources may list a subunit or partner of the modifying enzyme):
- CD274: Thr194 [PhosphoSite, REACH, SIGNOR; PMID 34315872]; Thr210 [PhosphoSite, REACH, SIGNOR; PMID 34315872]
- CEP250: Ser2064 [PhosphoSite]; Ser2392 [SIGNOR; PMID 24695856]; Ser2394 [SIGNOR; PMID 24695856]; Ser2417 [PhosphoSite, dbPTM; PMID 21076410]; Ser2421 [PhosphoSite, dbPTM; PMID 21076410]
- CNTROB: Thr35 [PhosphoSite]; Ser36 [PhosphoSite]; Ser41 [PhosphoSite]; Ser45 [PhosphoSite]
- CTNNB1: Ser33 [REACH, SIGNOR; PMID 30968157]; Ser37 [REACH, SIGNOR; PMID 30968157]
- DVL3: Thr15 [PhosphoSite]; Ser280 [PhosphoSite]; Ser643 [PhosphoSite]; Ser697 [PhosphoSite]
- EEF2: Ser595 [PhosphoSite, REACH; PMID 30218597]
- FANCA: Thr351 [PhosphoSite, RLIMS-P, Sparser; PMID 23806870]
- GAS2L1: Ser352 [PhosphoSite, SIGNOR; PMID 32289147]
- LRRC45: Ser661 [PhosphoSite, REACH, RLIMS-P, SIGNOR, Sparser; PMID 24035387, 33280275]
- NDC80: Ser165 [HPRD, KEA, PhosphoNetworks, PhosphoSite, REACH, RLIMS-P, SIGNOR, Sparser, dbPTM, phosphoELM; PMID 12386167, 18297113, 21832156, 22655255, 24662830, 27019372, 27764815]
- NEK2: Thr170 [HPRD, PhosphoSite, SIGNOR; PMID 17197699]; Ser171 [PhosphoSite, SIGNOR; PMID 17197699]; Thr175 [PhosphoSite, RLIMS-P, SIGNOR; PMID 17197699, 20936789, 25705694]; Thr179 [PhosphoSite, SIGNOR; PMID 17197699]; Ser241 [PhosphoSite, SIGNOR; PMID 17197699]; Ser356 [PhosphoSite]; Ser397 [HPRD, PhosphoSite, phosphoELM]; Ser402 [PhosphoSite]; Ser428 [PhosphoSite]
- NPM1: Ser70 [PhosphoSite, Sparser; PMID 35056661]; Ser88 [PhosphoSite, Sparser; PMID 35056661]
- PPP1CC: Thr307 [HPRD, KEA, PhosphoSite, SIGNOR, phosphoELM; PMID 10880350]; Thr318 [KEA, PhosphoNetworks, PhosphoSite, SIGNOR, phosphoELM; PMID 10880350]
- SGO1: Ser14 [PhosphoSite, SIGNOR, Sparser, dbPTM; PMID 17621308, 22201785]; Ser507 [HPRD, PhosphoSite, SIGNOR, dbPTM, phosphoELM; PMID 17621308, 18669648]
- TERF1: Ser114 [PhosphoSite]
- TP53: Ser315 [PhosphoSite, REACH, SIGNOR, Sparser; PMID 30266789, 32907622]
- TRIOBP: Thr221 [PhosphoSite]
- YAP1: Thr143 [SIGNOR; PMID 35705994]